MNXR143377: Sink pchol hs 18 1 18 1(c)

Reaction: Phosphatidylcholine (homo sapiens, C18:1, C18:1) (MNXM147268) [side 1] = Phosphatidylcholine (homo sapiens, C18:1, C18:1) (MNXM147268) [side 2]
Mass and charge balanced. Transport between compartments.

The same reaction in each source database:
- BiGG SK_pchol_hs_18_1_18_1_c (Sink pchol hs 18 1 18 1(c)): Phosphatidylcholine (homo sapiens, C18:1, C18:1) [model boundary] = Phosphatidylcholine (homo sapiens, C18:1, C18:1) [cytosol]
